MNXR168715: reaction in the MetaNetX namespace

Reaction: CTP + H(+) + 1-octadecanoyl-2-(5Z,8Z,11Z,14Z-eicosatetraenoyl)-sn-glycero-3-phosphate = diphosphate + 1-octadecanoyl-2-(5Z,8Z,11Z,14Z-eicosatetraenoyl)-sn-glycero-3-cytidine-5'-diphosphate
Mass and charge balanced.
Compounds:
- CTP (MNXM1103718; chebi:37563), C9H12N3O14P3, charge -4, SMILES NC1=NC(=O)N([C@@H]2O[C@H](COP(=O)([O-])OP(=O)([O-])OP(=O)([O-])[O-])[C@@H](O)[C@H]2O)C=C1
- H(+) (MNXM1; mnx:PROTON), H, charge 1, SMILES [H+]
- 1-octadecanoyl-2-(5Z,8Z,11Z,14Z-eicosatetraenoyl)-sn-glycero-3-phosphate (MNXM66646; chebi:77091), C41H71O8P, charge -2, SMILES CCCCC/C=C\C/C=C\C/C=C\C/C=C\CCCC(=O)O[C@H](COC(=O)CCCCCCCCCCCCCCCCC)COP(=O)([O-])[O-]
- diphosphate (MNXM11; chebi:33019), HO7P2, charge -3, SMILES [H]OP(=O)([O-])OP(=O)([O-])[O-]
- 1-octadecanoyl-2-(5Z,8Z,11Z,14Z-eicosatetraenoyl)-sn-glycero-3-cytidine-5'-diphosphate (MNXM1369805; chebi:85349), C50H83N3O15P2, charge -2, SMILES CCCCC/C=C\C/C=C\C/C=C\C/C=C\CCCC(=O)O[C@H](COC(=O)CCCCCCCCCCCCCCCCC)COP(=O)([O-])OP(=O)([O-])OC[C@H]1O[C@@H](N2C=CC(N)=NC2=O)[C@H](O)[C@@H]1O

The same reaction in each source database:
- Rhea 45648: 1-octadecanoyl-2-(5Z,8Z,11Z,14Z-eicosatetraenoyl)-sn-glycero-3-phosphate + CTP + H(+) = 1-octadecanoyl-2-(5Z,8Z,11Z,14Z-eicosatetraenoyl)-sn-glycero-3-cytidine-5'-diphosphate + diphosphate
